DNAJC10 (DnaJ (Hsp40) homolog, subfamily C, member 10)
Signalling relations curated in SPIKE. Organism: Homo sapiens.

- Interacts with: MAGEA11 (IP) [PMID 16189514]